PARGP1 (Homo sapiens): relations recorded in Comparative Toxicogenomics Database

PARGP1 is affected by aflatoxin B1 [PMID 27153756]; pentanal [PMID 26079696].